# Plasminogen activator inhibitor type 1 deficiency
KEGG disease H01106
Category: Hematologic disease

Plasminogen activator inhibitor type 1 (PAI-1) deficiency is a disorder resulting in increased fibrinolysis and an associated bleeding diathesis. PAI-1 is an important component of the coagulation system that down-regulates fibrinolysis in the circulation. Affected individuals exhibit mild to moderate bleeding symptoms, including epistaxis, menorrhagia, and delayed bleeding after trauma or surgical procedures. Spontaneous bleeding events are rarely seen in contrast to other procoagulant deficiencies. Generally most of the PAI-1-related diseases are due to elevated antigenic concentrations and their inhibitory activity. However, absence of cellular PAI-1 activity also causes several diseases. Clear documentation of PAI-1 deficiency as a cause of a bleeding disorder has been rare.

## Genes
PAI1 (serpin family E member 1)

## Pathways
Complement and coagulation cascades (hsa04610)

## Networks
Coagulation cascade (nt06514)

## Classification
Human diseases in ICD-11 classification > 03 Diseases of the blood or blood-forming organs > Coagulation defects, purpura or other haemorrhagic or related conditions > Fibrinolytic defects > 3B50  Inherited fibrinolytic defects
Pathway-based classification of diseases > Immune system > nt06514  Coagulation cascade

## Cross-references
ICD-11: 3B50.1
MeSH: C567640
OMIM: 613329

## References
Mehta R and Shapiro AD. Plasminogen activator inhibitor type 1 deficiency. Haemophilia 14:1255-60 (2008) PMID:19141166 [description, gene, drug]
Ghosh AK and Vaughan DE. PAI-1 in tissue fibrosis. J Cell Physiol 227:493-507 (2012) PMID:21465481 [description, gene]
